RHEA:19981: S-(hydroxymethyl)glutathione dehydrogenase

Enzyme classification: EC 1.1.1.284, S-(hydroxymethyl)glutathione dehydrogenase
Equation: S-(hydroxymethyl)glutathione + NADP(+) = S-formylglutathione + NADPH + H(+)
Left side:
- S-(hydroxymethyl)glutathione [S-(hydroxymethyl)glutathione(1−)]: CHEBI:58758; formula C11H18N3O7S, charge -1; SMILES [NH3+][C@@H](CCC(=O)N[C@@H](CSCO)C(=O)NCC(=O)[O-])C(=O)[O-]
- NADP(+) [NADP(3−)]: CHEBI:58349; formula C21H25N7O17P3, charge -3; SMILES NC(=O)c1ccc[n+]([C@@H]2O[C@H](COP(=O)([O-])OP(=O)([O-])OC[C@H]3O[C@@H](n4cnc5c(N)ncnc54)[C@H](OP(=O)([O-])[O-])[C@@H]3O)[C@@H](O)[C@H]2O)c1
Right side:
- S-formylglutathione [S-formylglutathionate(1−)]: CHEBI:57688; formula C11H16N3O7S, charge -1; SMILES [NH3+][C@@H](CCC(=O)N[C@@H](CSC=O)C(=O)NCC(=O)[O-])C(=O)[O-]
- NADPH [NADPH(4−)]: CHEBI:57783; formula C21H26N7O17P3, charge -4; SMILES NC(=O)C1=CN([C@@H]2O[C@H](COP(=O)([O-])OP(=O)([O-])OC[C@H]3O[C@@H](n4cnc5c(N)ncnc54)[C@H](OP(=O)([O-])[O-])[C@@H]3O)[C@@H](O)[C@H]2O)C=CC1
- H(+) [hydron]: CHEBI:15378; formula H, charge 1; SMILES [H+]
Reaction SMILES (left to right): [NH3+][C@@H](CCC(=O)N[C@@H](CSCO)C(=O)NCC(=O)[O-])C(=O)[O-].NC(=O)C1=CC=C[N+]([C@@H]2O[C@H](COP(=O)([O-])OP(=O)([O-])OC[C@H]3O[C@@H](N4C=NC5=C4N=CN=C5N)[C@H](OP(=O)([O-])[O-])[C@@H]3O)[C@@H](O)[C@H]2O)=C1>>[NH3+][C@@H](CCC(=O)N[C@@H](CSC=O)C(=O)NCC(=O)[O-])C(=O)[O-].NC(=O)C1=CN([C@@H]2O[C@H](COP(=O)([O-])OP(=O)([O-])OC[C@H]3O[C@@H](N4C=NC5=C4N=CN=C5N)[C@H](OP(=O)([O-])[O-])[C@@H]3O)[C@@H](O)[C@H]2O)C=CC1.[H+]
Status: approved, chemically balanced.
Gene Ontology function: GO:0106321 S-(hydroxymethyl)glutathione dehydrogenase (NADP+) activity
Cross-references: EcoCyc RXN-2962; MetaCyc RXN-2962; KEGG R07140

Enzymes curated in Swiss-Prot (45 proteins, 43 organisms):
- Arabidopsis thaliana (Mouse-ear cress): ADH2, Alcohol dehydrogenase class-3 (Q96533; experimental; PMID:12913179, PMID:8944774)
- Drosophila melanogaster (Fruit fly): Fdh, Alcohol dehydrogenase class-3 (P46415; experimental; PMID:8197167)
- Escherichia coli (strain K12): frmA, S-(hydroxymethyl)glutathione dehydrogenase (P25437; experimental; PMID:1731906)
- Homo sapiens (Human): ADH5, Alcohol dehydrogenase class-3 (P11766; experimental; PMID:8460164)
- Pisum sativum (Garden pea) (Lathyrus oleraceus): Alcohol dehydrogenase class-3 (P80572; experimental; PMID:8643621)
- Saccharomyces cerevisiae (strain ATCC 204508 / S288c) (Baker's yeast): SFA1, S-(hydroxymethyl)glutathione dehydrogenase (P32771; experimental; PMID:7649298)
- Aspergillus flavus (strain ATCC 200026 / FGSC A1120 / IAM 13836 / NRRL 3357 / JCM 12722 / SRRC 167): FDH1, S-(hydroxymethyl)glutathione dehydrogenase (P9WEE4; by similarity)
- Aspergillus oryzae (strain ATCC 42149 / RIB 40) (Yellow koji mold): FDH1, S-(hydroxymethyl)glutathione dehydrogenase (P0CL53; by similarity)
- Bos taurus (Bovine): ADH5, Alcohol dehydrogenase class-3 (Q3ZC42; by similarity)
- Caenorhabditis elegans: adh-5, Alcohol dehydrogenase class-3 (Q17335; by similarity)
- Candida maltosa (Yeast): FDH1, S-(hydroxymethyl)glutathione dehydrogenase (Q06099; by similarity)
- Cereibacter sphaeroides (strain ATCC 17023 / DSM 158 / JCM 6121 / CCUG 31486 / LMG 2827 / NBRC 12203 / NCIMB 8253 / ATH 2.4.1.) (Rhodobacter sphaeroides): adhI, Alcohol dehydrogenase class-3 (P72324)
- Dictyostelium discoideum (Social amoeba): adh5, Alcohol dehydrogenase class-3 (Q54TC2; by similarity)
- Equus caballus (Horse): ADH5, Alcohol dehydrogenase class-3 (P19854; by similarity)
- Escherichia coli (strain ATCC 8739 / DSM 1576 / NBRC 3972 / NCIMB 8545 / WDCM 00012 / Crooks): frmA, S-(hydroxymethyl)glutathione dehydrogenase (B1J085; by similarity)
- Escherichia coli (strain SMS-3-5 / SECEC): frmA, S-(hydroxymethyl)glutathione dehydrogenase (B1LIP1; by similarity)
- Escherichia coli (strain UTI89 / UPEC): frmA, S-(hydroxymethyl)glutathione dehydrogenase (Q1RFI7; by similarity)
- Escherichia coli O139:H28 (strain E24377A / ETEC): frmA, S-(hydroxymethyl)glutathione dehydrogenase (A7ZIA4; by similarity)
- Escherichia coli O157:H7: frmA, S-(hydroxymethyl)glutathione dehydrogenase (Q8X5J4; by similarity)
- Escherichia coli O1:K1 / APEC: frmA, S-(hydroxymethyl)glutathione dehydrogenase (A1A835; by similarity)
- Escherichia coli O6:H1 (strain CFT073 / ATCC 700928 / UPEC): frmA, S-(hydroxymethyl)glutathione dehydrogenase (Q8FKG1; by similarity)
- Escherichia coli O6:K15:H31 (strain 536 / UPEC): frmA, S-(hydroxymethyl)glutathione dehydrogenase (Q0TKS7; by similarity)
- Escherichia coli O9:H4 (strain HS): frmA, S-(hydroxymethyl)glutathione dehydrogenase (A7ZX04; by similarity)
- Gadus morhua (Atlantic cod): Alcohol dehydrogenase class-3 chain H (P81600; by similarity); Alcohol dehydrogenase class-3 chain L (P81601; by similarity)
- Haemophilus influenzae (strain ATCC 51907 / DSM 11121 / KW20 / Rd): frmA, S-(hydroxymethyl)glutathione dehydrogenase (P44557; by similarity)
- Komagataella pastoris (Yeast) (Pichia pastoris): FLD1, S-(hydroxymethyl)glutathione dehydrogenase (O74685; by similarity)
- Methylobacter marinus: fdh, S-(hydroxymethyl)glutathione dehydrogenase (P47734; by similarity)
- Mus musculus (Mouse): Adh5, Alcohol dehydrogenase class-3 (P28474; by similarity)
- Myxine glutinosa (Atlantic hagfish): Alcohol dehydrogenase class-3 (P80360; by similarity)
- Octopus vulgaris (Common octopus): OCTVUL_1B012658, Alcohol dehydrogenase class-3 (P81431; by similarity)
- Oryctolagus cuniculus (Rabbit): ADH5, Alcohol dehydrogenase class-3 (O19053; by similarity)
- Oryza sativa subsp. indica (Rice): ADHIII, Alcohol dehydrogenase class-3 (A2XAZ3; by similarity)
- Oryza sativa subsp. japonica (Rice): Os02g0815500, Alcohol dehydrogenase class-3 (Q0DWH1; by similarity)
- Paracoccus denitrificans: flhA, S-(hydroxymethyl)glutathione dehydrogenase (P45382; by similarity)
- Photobacterium damsela subsp. piscicida (Pasteurella piscicida): frmA, S-(hydroxymethyl)glutathione dehydrogenase (P39450; by similarity)
- Rattus norvegicus (Rat): Adh5, Alcohol dehydrogenase class-3 (P12711; by similarity)
- Saara hardwickii (Indian spiny-tailed lizard) (Uromastyx hardwickii): Alcohol dehydrogenase class-3 (P80467; by similarity)
- Schizosaccharomyces pombe (strain 972 / ATCC 24843) (Fission yeast): SPCC13B11.04c, Putative S-(hydroxymethyl)glutathione dehydrogenase 2 (O74540; by similarity); SPBC1539.07c, Probable S-(hydroxymethyl)glutathione dehydrogenase 1 (P78870; by similarity)
- Scyliorhinus canicula (Small-spotted catshark) (Squalus canicula): Alcohol dehydrogenase class-3 (P86884; by similarity)
- Shigella sonnei (strain Ss046): frmA, S-(hydroxymethyl)glutathione dehydrogenase (Q3Z550; by similarity)
- Sparus aurata (Gilthead sea bream): Alcohol dehydrogenase class-3 (P79896; by similarity)
- Synechocystis sp. (strain ATCC 27184 / PCC 6803 / Kazusa): frmA, S-(hydroxymethyl)glutathione dehydrogenase (P73138; by similarity)
- Zea mays (Maize): FDH, Alcohol dehydrogenase class-3 (P93629; by similarity)

Literature: PMID:7798140, PMID:8631716, PMID:10978156, PMID:11260719
